Adam26a (MGI:MGI:105985)
Organism: Mus musculus
Type: Gene Ontology causal activity model

Annotated activities:
- Adam26a has integrin binding [sequence similarity: PMID 8146185]
- Adam26a has metallopeptidase activity [sequence similarity: PMID 10395895]
Other statements:
- Adam26a (located in external side of plasma membrane) [direct assay: PMID 19129510]
- Adam26a (located in sperm head plasma membrane) [direct assay: PMID 19129510]